Pathway: L-lysine biosynthesis via DAP pathway
Organism: Rickettsia felis (strain ATCC VR-1525 / URRWXCal2) (Rickettsia azadi)

Class: Amino-acid biosynthesis

Sub-pathway: (S)-tetrahydrodipicolinate from L-aspartate
Step 1 of 4: Aspartokinase, gene lysC (RF_1200), UniProt Q4UK84, EC 2.7.2.4
  L-aspartate + ATP = 4-phospho-L-aspartate + ADP [RHEA:23776]
Step 2 of 4: Aspartate-semialdehyde dehydrogenase, gene asd (RF_0512), UniProt Q4UM57, EC 1.2.1.11
  L-aspartate 4-semialdehyde + phosphate + NADP(+) = 4-phospho-L-aspartate + NADPH + H(+) [RHEA:24284]
  Function: Catalyzes the NADPH-dependent formation of L-aspartate-semialdehyde (L-ASA) by the reductive dephosphorylation of L-aspartyl-4-phosphate.
  Evidence for the pathway: by sequence model
Step 3 of 4: 4-hydroxy-tetrahydrodipicolinate synthase, gene dapA (RF_0660), UniProt Q4ULR2, EC 4.3.3.7
  L-aspartate 4-semialdehyde + pyruvate = (2S,4S)-4-hydroxy-2,3,4,5-tetrahydrodipicolinate + H2O + H(+) [RHEA:34171]
  Location: Cytoplasm
  Function: Catalyzes the condensation of (S)-aspartate-beta-semialdehyde [(S)-ASA] and pyruvate to 4-hydroxy-tetrahydrodipicolinate (HTPA).
  Evidence for the pathway: by sequence model
Step 4 of 4: 4-hydroxy-tetrahydrodipicolinate reductase, gene dapB (RF_1133), UniProt Q4UKE7, EC 1.17.1.8
  (S)-2,3,4,5-tetrahydrodipicolinate + NAD(+) + H2O = (2S,4S)-4-hydroxy-2,3,4,5-tetrahydrodipicolinate + NADH + H(+) [RHEA:35323]
  (S)-2,3,4,5-tetrahydrodipicolinate + NADP(+) + H2O = (2S,4S)-4-hydroxy-2,3,4,5-tetrahydrodipicolinate + NADPH + H(+) [RHEA:35331]
  Location: Cytoplasm
  Evidence for the pathway: by sequence model

Sub-pathway: LL-2,6-diaminopimelate from (S)-tetrahydrodipicolinate (succinylase route)
Step 1 of 3: 2,3,4,5-tetrahydropyridine-2,6-dicarboxylate N-succinyltransferase, gene dapD (RF_1073), UniProt Q4UKK3, EC 2.3.1.117
  (S)-2,3,4,5-tetrahydrodipicolinate + succinyl-CoA + H2O = (S)-2-succinylamino-6-oxoheptanedioate + CoA [RHEA:17325]
  Location: Cytoplasm
  Evidence for the pathway: by sequence model
Step 3 of 3: Succinyl-diaminopimelate desuccinylase, gene dapE (RF_1376), UniProt Q4UJR2, EC 3.5.1.18
  N-succinyl-(2S,6S)-2,6-diaminopimelate + H2O = (2S,6S)-2,6-diaminopimelate + succinate [RHEA:22608]
  Cofactors: Zn(2+), Co(2+)
  Function: Catalyzes the hydrolysis of N-succinyl-L,L-diaminopimelic acid (SDAP), forming succinate and LL-2,6-diaminopimelate (DAP), an intermediate involved in the bacterial biosynthesis of lysine and meso-diaminopimelic acid, an essential component of bacterial cell walls.
  Evidence for the pathway: by sequence model

Sub-pathway: DL-2,6-diaminopimelate from LL-2,6-diaminopimelate
Step 1 of 1: Diaminopimelate epimerase, gene dapF (RF_0645), UniProt Q4ULS7, EC 5.1.1.7
  (2S,6S)-2,6-diaminopimelate = meso-2,6-diaminopimelate [RHEA:15393]
  Location: Cytoplasm
  Evidence for the pathway: by sequence model
